npc1 (ZFIN:ZDB-GENE-030131-3161)
GO-CAM causal activity model. Organism: Danio rerio.

Annotated activities:
- npc1 acts causally upstream of or within response to hypoxia [PMID 15994372]
- npc1 acts causally upstream of or within megakaryocyte development [PMID 23010472]
- npc1 acts causally upstream of or within chordate embryonic development [PMID 23010472]
- npc1 acts causally upstream of or within cholesterol transport [PMID 25860611]
- npc1 acts causally upstream of or within epiboly involved in gastrulation with mouth forming second [PMID 21576600]
- npc1 acts causally upstream of or within lipid transport [PMID 15994372]